FAM219A (Homo sapiens): relations recorded in Comparative Toxicogenomics Database
Gene-to-gene relations here were derived automatically, often by joining two papers through a shared chemical. They need not mean that one gene acts on the other.

FAM219A has its expression controlled by NOG [PMID 27188386]; TGFB1 [PMID 30165855].
FAM219A is affected by 17beta-estradiol [PMID 20106945, 30165855]; Aflatoxin B2 alpha [PMID 30157460]; Copper [PMID 20971185]; FR900359 [PMID 37730182]; N(alpha)-methyl-L-tryptophan [PMID 31054353]; Resveratrol [PMID 23557933]; aflatoxin B1 [PMID 27153756]; aristolochic acid A [PMID 33212167]; atrazine [PMID 22378314]; benzo[a]pyrene [PMID 21632981]; bortezomib [PMID 20977926]; cobalt dichloride [PMID 19320972, 24386269]; copper(II) chloride [PMID 17211630]; coumarin [PMID 35688186]; cyclosporin A [PMID 20106945, 25562108]; dicrotophos [PMID 28302478]; dorsomorphin [PMID 27188386]; doxorubicin [PMID 29803840]; ethylparaben [PMID 37690743]; irinotecan [PMID 18927307]; p-chloromercuribenzoic acid [PMID 26272509, 27188386]; paracetamol [PMID 29067470, 33387578]; phenylmercury acetate [PMID 26272509, 27188386]; valproic acid [PMID 23179753, 24935251, 25979313, 29154799].